Organism: Homo sapiens
Source: PhosphoSitePlus regulatory sites

Modified sites with a known effect (1):
- K93 ubiquitylation: ILAGGRGkGVFNSGL | domain ATP-grasp_2 | function: protein stabilization | process: carcinogenesis, induced; cell growth, induced | PMID 37904651

Protein: SUCLG2 (succinate-CoA ligase GDP-forming subunit beta)
Protein type: Carbohydrate Metabolism - citrate (TCA) cycle; Carbohydrate Metabolism - propanoate; EC 6.2.1.4; Ligase; Mitochondrial
UniProt: Q96I99
